Organism: Mus musculus
Source: miRTarBase
Content: experimentally tested microRNA to target interactions; genes are those of the organism named

Weak evidence from HITS-CLIP, PMID 21258322 (2):
Pigm, Cd93

Weak evidence from HITS-CLIP, PMID 23142080 (2):
Gns, Pax2

Weak evidence from HITS-CLIP, PMID 25083871 (1):
Foxk2

microRNA: mmu-miR-485-5p
